Organism: Homo sapiens
Source: CORUM
Cell line: HEK293 cells
Purification: tandem affinity purification
Reference: PMID 14743216

Subunits (25):
- IQGAP2 (IQ motif containing GTPase activating protein 2): Ras GTPase-activating-like protein IQGAP2
- IKBKG (inhibitor of nuclear factor kappa B kinase regulatory subunit gamma): NF-kappa-B essential modulator
- POLR2H (RNA polymerase II, I and III subunit H): DNA-directed RNA polymerases I, II, and III subunit RPABC3
- NFKBIB (NFKB inhibitor beta): NF-kappa-B inhibitor beta
- CUL1 (cullin 1): Cullin-1
- NFKB1 (nuclear factor kappa B subunit 1): Nuclear factor NF-kappa-B p105 subunit
- NFKB2 (nuclear factor kappa B subunit 2): Nuclear factor NF-kappa-B p100 subunit
- LRPPRC (leucine rich pentatricopeptide repeat containing): Leucine-rich PPR motif-containing protein, mitochondrial
- POLR1E (RNA polymerase I subunit E): DNA-directed RNA polymerase I subunit RPA49
- POLR2L (RNA polymerase II, I and III subunit L): DNA-directed RNA polymerases I, II, and III subunit RPABC5
- FBXW11 (F-box and WD repeat domain containing 11): F-box/WD repeat-containing protein 11
- RELA (RELA proto-oncogene, NF-kB subunit): Transcription factor p65
- REL (REL proto-oncogene, NF-kB subunit): Proto-oncogene c-Rel
- PDCD2 (programmed cell death 2): Programmed cell death protein 2
- SKP1 (S-phase kinase associated protein 1): S-phase kinase-associated protein 1
- RASAL2 (RAS protein activator like 2): Ras GTPase-activating protein nGAP
- POLR1D (RNA polymerase I and III subunit D): Protein POLR1D, isoform 2
- MCC (MCC regulator of Wnt signaling pathway): Colorectal mutant cancer protein
- CHUK (component of inhibitor of nuclear factor kappa B kinase complex): Inhibitor of nuclear factor kappa-B kinase subunit alpha
- POLR1A (RNA polymerase I subunit A): DNA-directed RNA polymerase I subunit RPA1
- KPNA2 (karyopherin subunit alpha 2): Importin subunit alpha-1
- IKBKB (inhibitor of nuclear factor kappa B kinase subunit beta): Inhibitor of nuclear factor kappa-B kinase subunit beta
- MTIF2 (mitochondrial translational initiation factor 2): Translation initiation factor IF-2, mitochondrial
- POLR1B (RNA polymerase I subunit B): DNA-directed RNA polymerase I subunit RPA2
- POLR1G (RNA polymerase I subunit G): DNA-directed RNA polymerase I subunit RPA34

Complex: TNFalpha-NFkappa B signaling complex 5
Q9Y2S0 is obsolete. On November 22, 2017 this entry became obsolete. It can now be found as secondary accession in P0DPB5 and P0DPB6.
Functions: cytokine activity; canonical NF-kappaB signal transduction
